# ITGA2B-ITGB3-CIB1 complex

Organism: Homo sapiens
Source: CORUM
Cell line: liver
Purification: two hybrid; enzyme linked immunosorbent assay
Reference: PMID 9030514

CIB does not regulate alpha-IIb-beta3 inside-out signaling, but rather is involved in an alpha-IIb-beta3 post-receptor occupancy event.

Subunits (3):
- CIB1 (calcium and integrin binding 1): Calcium and integrin-binding protein 1
- ITGA2B (integrin subunit alpha 2b): Integrin alpha-IIb
- ITGB3 (integrin subunit beta 3): Integrin beta-3

Synonyms: integrin complex
Functions: calcium ion binding; cell adhesion
